PdxW2 regulon
Burkholderia mallei ATCC 23344, RegPrecise 3

Biological process: Pyridoxine/pyridoxal homeostasis
Effector: Pyridoxal-5-phosphate
Regulator family: GntR/MocR
Regulator locus tag: BMA3061
Regulog: PdxW2 - Burkholderia
Regulator type: Transcription factor
Size: 1 genes in 1 operons
Method: comparative genomics reconstruction; positions are relative to the first gene's start codon

Regulated operons:
- pdxO2. Site: TCCGGTTC-(16)-ACTGGTTC-(8)-AAACCGGT at -118 (score 9.9). Genes: pdxO2 (BMA3062): Pyridoxamine 5'-phosphate oxidase-related, FMN-binding.
